Possible Homo sapiens genes, matched automatically to the figure's text: IRF6, GAST, GALNS, PAGR1, CTAA1, LNPEP, SERPINB6, HACD1, CAP1, SORBS1, BRD4, CAP2, ADCYAP1, ADM, ADM2, AGRP, AGT, APLN, AVP, CALCA, CALCB, CCK, CHGA, CRH, GAL, GALP, GHRH, GHRL, GIP, GRP, HCRT, IAPP, IGF1, IGF2, INS, KISS1, KNG1, LEP, MLN, NMS, NMU, NPB, NPFF, NPS, NPVF, NPW, NPY, NTS, OXT, PDYN, PENK, PMCH, PNOC, POMC, PPY, PRL, PRLH, PTHLH, PYY, RLN1, RLN2, RLN3, SCT, SST, TRH, UCN, UCN2, UCN3, UTS2, VIP, NPPA, NPPB, NPPC, EDN1, EDN2, EDN3, TAC1, TAC3, TAC4, GNRH1, GNRH2

Caption: The total bidirectional pathways in brain–lung axis. Overall, the brain regulates the lung via neuroanatomical, humoral, immune and metabolic pathways. The lung influences the brain primarily via humoral, immune, pathogenic microorganisms and metabolic pathways. CAP cholinergic anti-inflammatory pathway, LPS lipopolysaccharide, OMVs outer membrane vesicles
Paper: Functional Two-Way Crosstalk Between Brain and Lung: The Brain–Lung Axis. Chunyi Li, et al. Cell Mol Neurobiol. 2023;43(3):991-1003. PMC9178545, F5
Pathway figure: Functional Two-Way Crosstalk Between Brain and Lung: The Brain–Lung Axis
